Organism: Homo sapiens

Regulation collected from pathway and interaction resources:
1. ATM (Serine-protein kinase ATM) acts on [this gene product] [SPIKE; PMID 17525332]
2. SRC (Proto-oncogene tyrosine-protein kinase Src) acts on [this gene product] [PhosphoSite, Sparser, iPTMnet; PMID 18988627]
3. Binding partners, no direction known: ATN1 [HPRD, SPIKE; PMID 16713569]; CEP70 [HINT, HuRI, IntAct; PMID 26871637, 32296183]; CPSF7 [HINT, HuRI, IntAct; PMID 26871637, 32296183]; DDX17 [HINT, HuRI, IntAct; PMID 26871637, 30217970, 34133714, 32296183]; DHX15 [HINT, IntAct, Lit-BM-17; PMID 29021621, 22365833]; PRDM14 [HINT, HuRI, IntAct; PMID 26871637, 32296183]; PTBP1 [HINT, IntAct; PMID 26871637, 34133714, 22365833]; PTBP2 [HINT, HPRD, SPIKE; PMID 26871637, 34133714, 16189514, 16713569]; [this gene product] [HINT, Lit-BM-17; PMID 36949045, 22365833]; [this gene product] [HINT, Lit-BM-17; PMID 36949045, 22365833]; SF3B4 [HINT, HuRI, IntAct, Lit-BM-17; PMID 26871637, 22365833, 32296183]; SNU13 [HPRD, SPIKE; PMID 16169070, 16713569]; THAP1 [HINT, HuRI, IntAct; PMID 26871637, 32296183]; U2AF2 [HINT, IntAct, Lit-BM-17; PMID 35271311, 22365833]; UBQLN4 [HPRD, SPIKE; PMID 16713569]

Intercellular roles and location: intracellular

Target: RBM10
Identifier: P0DW28
Protein name: Ribosome biogenesis inhibitor MINAS-60